tRNA pseudouridine synthase A (truA, b2318, UniProt P07649); also called tRNA pseudouridylate synthase I, PSU-I, tRNA-uridine isomerase I

Organism: Escherichia coli K-12 MG1655
EC: 5.4.99.12
Location: Cytoplasmic
General function: Translation, ribosomal structure and biogenesis
Specific function: Formation of pseudouridine at positions 38, 39 and 40 in the anticodon stem and loop of transfer RNAs

Gene Ontology
Function: binding; catalytic activity; intramolecular transferase activity; isomerase activity; nucleic acid binding; pseudouridine synthase activity; RNA binding
Process: cellular macromolecule metabolic process; macromolecule metabolic process; metabolic process; pseudouridine synthesis; RNA metabolic process; RNA modification

References
PMID 2991861, PMID 3029016, PMID 9278503, PMID 10625422, PMID 10588695, PMID 16738553, PMID 9425056, PMID 3276686, PMID 3040734, PMID 9205837